MNXR187001: reaction in the MetaNetX namespace

Reaction: a (9Z,11E,13E)-octadecatrienoyl-containing glycerolipid + 2 FERRICYTOCHROME-B5 + 2 H2O = 2 FERROCYTOCHROME-B5 + O2 + Linoleoyl-[glycerolipid]
Not balanced or not checked.
Compounds:
- a (9Z,11E,13E)-octadecatrienoyl-containing glycerolipid (MNXM21392; chebi:88254), C18H29O*, charge 0, SMILES [*]C(=O)CCCCCCC/C=C\C=C\C=C\CCCC
- FERRICYTOCHROME-B5 (MNXM726595; seedM:cpd27029), C34H30FeN4O4*, charge -1, SMILES [*][Fe-]123N4C5=CC6=C(C=C)C(C)=C(C=C7C(C)=C(CCC(=O)[O-])C(=[N+]71)[CH+]C1=C(CCC(=O)[O-])C(C)=C(C=C4C(C=C)=C5C)N12)N63
- H2O (WATER; mnx:WATER), H2O, charge 0, SMILES [H]O[H]
- FERROCYTOCHROME-B5 (MNXM726613; seedM:cpd27031), C34H30FeN4O4*, charge -2, SMILES [*][Fe-2]123N4C5=CC6=C(C=C)C(C)=C(C=C7C(C)=C(CCC(=O)[O-])C(=[N+]71)[CH+]C1=C(CCC(=O)[O-])C(C)=C(C=C4C(C=C)=C5C)N12)N63
- O2 (MNXM735438; chebi:15379), O2, charge 0, SMILES O=O
- Linoleoyl-[glycerolipid] (MNXM8846; keggC:C21529), C18H31O*, charge 0, SMILES [*]C(=O)CCCCCCC/C=C\C/C=C\CCCCC

The same reaction in each source database:
- ModelSEED rxn46665: O2 + 2 H+ + 2 FERROCYTOCHROME-B5 + Linoleoyl-groups = 2 H2O + 2 FERRICYTOCHROME-B5 + a [glycerolipid]-(9Z,11E,13E)-octadecatrienoate
